Ligand: LURE1.1
Organism: Arabidopsis thaliana
Protein name: Protein LURE 1.1

Receptors in cell-cell communication lists:
- AT4G08850: listed by PlantPhoneDB; from STRING
- AT4G28650: listed by PlantPhoneDB; from STRING
- PRK3 (Pollen receptor-like kinase 3): listed by PlantPhoneDB; from STRING
- PRK6 (Pollen receptor-like kinase 6): listed by PlantPhoneDB; from STRING; from literature